BMPR1B: pathway-derived functional interactions
Reactome functional interaction network. Organism: Homo sapiens.

BMPR1B acts on [activation, same complex, shared input] SMAD1, SMAD5, SMAD9.
BMPR1B acts on [activation] TAB1, TAB2.
BMPR1B acts on and is inhibited (-) by [activation, inhibition, same complex, shared input] SMAD6.
BMPR1B acts on and is inhibited (-) by [activation, inhibition] MAP3K7.
BMPR1B is functionally linked, without direction, to [same complex, shared input] ACVR2B, BAMBI, BMP2, BMP4, BMP6, BMP7, BMPR2, FST, HJV, PPP1CA, PPP1R15A, RGMA, RGMB, SMAD7, SMURF1, SMURF2, XIAP, ZFYVE16.
BMPR1B is functionally linked, without direction, to [shared input] AHSG, CER1, CHRD, CHRDL1, GREM1, NOG, SOSTDC1.
BMPR1B is inhibited by (-) [inhibition, same complex, shared input] ACVR2A.
BMPR1B is inhibited by (-) [inhibition] INHA, INHBA, TGFBR3.